Ligand: imipramine
Type: synthetic organic, approved drug

Targets:
- Kir3.2 [Kcnj6] (channel blocker, antagonist; pIC50 4.3; mouse; PMID 15150531)
- Kir3.4 [Kcnj5] (channel blocker, antagonist; pEC50 4.5; mouse; PMID 15150531)
- Kv10.1 [KCNH1] (channel blocker; pIC50 5.7; human; PMID 15365094)
- M2 receptor [CHRM2] (antagonist; pKi 6.9; human; PMID 9454790)
- NET [SLC6A2] (inhibitor, inhibition, non-selective; pKi 7.8; human)
- SERT [SLC6A4] (inhibitor, inhibition, non-selective; pKi 7.7; human; PMID 8496700)